The TonB-ExbB-ExbD/TolA-TolQ-TolR Outer Membrane Receptor Energizers and Stabilizers (TonB/TolA) Family (TC 2.C.1)
============================================================

Transporter Classification Database family. Class 2: Electrochemical Potential-driven Transporters; subclass 2.C: Ion-gradient-driven energizers.

The TonB heterotrimeric complexes span the cytoplasmic membrane and the periplasm and interact with outer membrane receptors in Gram-negative bacteria. Homologues have been found only in Gram-negative bacteria and cyanobacteria. E. coli possesses two paralogous systems, the TonB-ExbB-ExbD system and the TolA-TolQ-TolR system. Corresponding proteins have been identified in other Gram-negative bacteria. TonB (239 aas) and TolA (412 aas) of E. coli both span the cytoplasmic membrane once near their N-termini, span the periplasm as α-helices and interact with the outer membrane. They are not demonstrably homologous, but they are believed to serve comparable functions. It has been suggested that TonB or its C-terminal domain shuttles between the cytoplasmic and outer membranes as part of the energy transduction process. ExbB (244 aas) and TolQ (230 aas) are paralogous. They span the membrane 3 times with their N-termini in the periplasm and most of the protein mass localized to the cytoplasmic side of the membrane. ExbD (141 aas) and TolR (142 aas) are also paralogous. They span the membrane near their N-termini with remaining parts of the proteins in the periplasm. The TonB system energizes transport (uptake) via OMR-type porins (TC #1.B.14) of vitamin B12, iron-siderophores, group B colicins and the DNA of filamentous bacteriophage such as φ80 and T1. It may also be involved in the extrusion of drugs and organic solvents from Pseudomonas putida (Godoy et al., 2001), but the mechanism is not known. The TolA system transports group A colicins and the DNA of other filamentous phages. Colicin import requires close proximity of the inner and outer membranes. Loss of one of the TolA-TolQ-TolR proteins results in loss of periplasmic enzymes and increased sensitivity to drugs and bile salts. Surface localization of O-antigen lipopolysaccharide in E. coli depends on the TolA protein, possibly explaining the leakiness of TolA mutants. The TolA/Pal system has also been reported to be necessary for the uptake of certain solutes (sugars, polyols, amino acids) (Llamas et al., 2003), but the mechanism was not investigated. TolR may rotate (Zhang et al. 2009).

Microcin E492 (TC #1.C.58.1.1) kills E. coli and other enterobacteria in a mechanism that depends on TonB, ExbBD, energy, and OMRs such as FepA (Destoumieux-Garzon et al., 2003). This energy-dependent system promotes import acoss the outer membrane and into the inner membrane where microcin E492 exerts its action. Just how the energy cycle functions is still controversial, but Gresock et al. 2015 have provided evidence that the cycle involves monomer/dimer transitions. They proposed a model in which interaction of TonB homodimers with ExbD homodimers initiates the energy transduction cycle, and, ultimately, the ExbD carboxy terminus modulates interactions of a monomeric TonB carboxy terminus with OM transporters. After TonB exchanges its interaction with ExbD for interaction with a transporter, ExbD homodimers undergo a separate cycle needed to re-energize them (Gresock et al. 2015).

The TolA/TolQR system interacts with other proteins that appear to play a role in transport of colicins such as Colicin A and Colicin E9 (Hands et al., 2005). These include the periplasmic TolB (430 aas; spP19935), the periplasmic YbgF (263 aas; spP45955), and the outer membrane peptidoglycan-associated protein, Pal (173 aas; spP07176). These proteins probably all interact with each other, and several interact with Colicin A (Journet et al., 2001). They probably also interact with trimeric porins and OmpA. TolB interacts with the translocation domain of TolB via the TolB box located in the N-terminal translocation domain of the enzymatic E colicins (Hands et al., 2005). Based on the NMR solution structure, the periplasmic domain of TolR forms a C 2-symmetric dimer consisting of a strongly curved eight-stranded beta-sheet, generating a large deep groove on one side, while four helices cover the other face of the sheet (Parsons et al., 2008). This domain may interact with other components of the Pal/Tol system, particularly TolQ. Interactions between the Tol subunits have been mapped, and evidence for rotation of the TolR TMS have been presented (Zhang et al. 2009; Zhang et al. 2011). Formation of the TolC-AcrA complex may cause a stiffening of the tip of TolC (Bodrenko et al. 2023).

To penetrate the target cell, colicins bind to an outer membrane receptor at the cell surface and then translocate their N-terminal domain through the outer membrane and the periplasm. Once fully translocated, the N-terminal domain triggers entry of the catalytic C-terminal domain by an unknown process. Colicin K uses the Tsx nucleoside-specific receptor for binding at the cell surface, the OmpA protein for translocation through the outer membrane, and the TolABQR proteins for the transit through the periplasm. Barneoud-Arnoulet et al. (2010) described how the colicin K N-terminal domain (KT) interacts with the components of its transit machine in the periplasm. Upon production of KT in wild-type strains, cells became partly resistant to Tol-dependent colicins and sensitive to detergent and released periplasmic proteins and outer membrane vesicles, suggesting that KT interacts with and titrates components of its import machine (Barnéoud-Arnoulet et al., 2010). KT interacts with TolA, TolB and TolR. TolQ and the colicin translocation domain also interact.

Fission of bacterial cells involves the co-ordinated invagination of the envelope layers. Invagination of the cytoplasmic membrane (IM) and peptidoglycan (PG) layer is likely driven by the septal ring organelle. Invagination of the outer membrane (OM) in Gram-negative species is thought to occur passively via its tethering to the underlying PG layer with generally distributed PG-binding OM (lipo)proteins. The Tol-Pal system is energized by the proton motive force and is well conserved in Gram-negative bacteria. It consists of five proteins that can connect the OM to both the PG and IM layers via protein-PG and protein-protein interactions. As noted above, the system is needed to maintain full OM integrity, and for class A colicins and filamentous phages to enter cells. All five components accumulate at constriction sites in Escherichia coli, and mutants lacking an intact system suffer delayed OM invagination (Gerding et al., 2006). They contain large OM blebs at constriction sites and cell poles. The Tol-Pal system apparently constitutes a dynamic subcomplex of the division apparatus in Gram-negative bacteria that consumes energy to establish transient trans-envelope connections at or near the septal ring to draw the OM onto the invaginating PG and IM layers during constriction (Gerding et al., 2007). ExbD has a periplasmic domain that is structurally similar to siderophore binding proteins (Garcia-Herrero et al., 2007).

ExbB-ExbD pair is homologous to (but distantly related to) the MotA-MotB proteins of the Mot family (TC# 1.A.45). The latter proteins serve as the motor of the bacterial flagellum. While the MotA-B proteins have been shown to provide a transmembrane proton translocation pathway, the same has not yet been demonstrated for the ExbB-D proteins. It is expected, however, that they will serve this function and thereby energize outer membrane transport. It is likely that all of these proteins can be considered both as proton channel proteins and as pmf-dependent energizers, and that they belong in a single family. Active nutrient uptake depends on a multi-protein Ton system to transport essential nutrients like metals and vitamins. This system harnesses the proton motive force (PMF) at the inner membrane to energize import through the outer membrane. Zinke et al. 2023 studied the periplasmic domain of ExbD and showed that this domain is a dynamic dimer switching between two conformations representing the proton channel's open and closed states. By in vivo phenotypic assays they demonstrated that this conformational switch is essential for bacterial nutrient uptake. The open state of ExbD triggers a disorder to order transition of TonB, enabling TonB to supply energy to the nutrient transporter. They also revealed the anchoring role of the peptidoglycan layer in this mechanism and proposed a mechanistic model for the Ton system, emphasizing ExbD duality and a pivotal catalytic role of peptidoglycan. Sequence analyses suggest that this mechanism is conserved in other systems energizing gliding motility and membrane integrity (Zinke et al. 2023).

Braun and Herrmann (2004) have proposed that at least three well-conserved transmembrane residues in ExbB (or TolQ) comprise part of the proton pathway together with ExbD (or TolR). The proposed channel residues in ExbB are Thr148 in TMS2 and Glu176 and Thr181 in TMS3. The first two are strictly conserved in all ExbB and TolQ homologues, and the third is almost strictly conserved in all MotA homologues as well. Asp25 in ExbD may also comprise part of this proton pathway (Braun and Herrmann, 2004). The only protonatable residue in the TMS of TonB, a histidyl residue, can be replaced by a non-protonatable Gln without loss of activity. Thus, the TonB TMS is not on a proton conductance pathway. It only indirectly responds to the pmf, probably via ExbD (Swayne and Postle, 2011). The Ton motor complex has been reviewed by Ratliff et al. 2021. These authors suggested that TonB uses the pmf at the inner membrane of Gram-negative bacteria to apply forces on outer membrane proteins, allowing active transport of nutrients into the periplasmic space. A subunit stoichiometry of 5:2 for the ExbB-ExbD subcomplex has been suggested. In this review, the authors summarize the recent discoveries of the structures and proposed mechanisms of the TonB system, as well as similar protein motor complexes in Gram-negative bacteria. The TonB-dependent transport system facilitates the uptake of inorganic metal mediators in Pseudomonas putida KT2440 in a Bioelectrochemical System (Weimer et al. 2025).

Bacteria producing endonuclease colicins are protected against the cytotoxic activity by a small immunity protein that binds with high affinity and specificity to inactivate the endonuclease. This complex is released into the extracellular medium, and the immunity protein is jettisoned upon binding of the complex to susceptible cells. At what stage during infection does immunity protein release occur? Duche et al., (2006) constructed a hybrid immunity protein composed of the enhanced green fluorescent protein (EGFP) fused to the colicin E2 immunity protein (Im2) to enhance its detection. The EGFP-Im2 protein bound the free colicin E2 with a 1:1 stoichiometry and specifically inhibited its DNase activity. The addition of this hybrid complex to susceptible cells revealed that release of the hybrid immunity protein is a time-dependent process, achieved 20 min after the addition of the complex to the cells. Complex dissociation required a functional translocon formed by the BtuB protein and one porin (either OmpF or OmpC) and a functional import machinery formed by the Tol proteins. Cell fractionation and protease susceptibility experiments indicated that the immunity protein does not cross the cell envelope during colicin import. These observations suggest that dissociation of the immunity protein occurs at the outer membrane surface and requires full translocation of the colicin E2 N-terminal domain (Duche et al., 2006).

The structure of BtuB outer membrane receptor (OMR; 1.B.14.3.1) and the FhuA OMR (1.B.14.1.4) complexed with the C-terminal domain of TonB (2.C.1.1.1), the energy transmitter to the OMR from the EBDxb energizer, shows TonB binding to the TonB box in the OMRs. TonB binding causes the TonB box to form a β-strand, forming a β-sheet with TonB's own β-strand. This is consistent with a mechanical 'pulling' mechanism of transport (Shultis et al., 2006). The conserved TonB arginine 166 is oriented to form multiple contacts with the FhuA 'cork', the globublar domain enclosed by the β-barrel (Pawelek et al., 2006).

TonB-dependent transporters bind and transport ferric chelates, vitamin B12, nickel complexes, and carbohydrates. The transport process requires energy in the form of the pmf and the TonB-ExbB-ExbD complex to transduce this energy to the outer membrane. The siderophore substrates range in complexity from simple small molecules such as citrate to large proteins such as serum transferrin and hemoglobin. Expression can be regulated by metal-dependent regulators, σ/anti-σ factors, small RNAs, and a riboswitch (Noinaj et al., 2010). Noinaj et al. (2010) summarized the regulation, structure and function of these systems. TonB uses the pmf at the inner membrane of Gram-negative bacteria to apply forces on outer membrane proteins, allowing active transport of nutrients into the periplasmic space. A subunit stoichiometry of 5:2 for the ExbB-ExbD subcomplex. Ratliff et al. 2021 summarized the recent discoveries of the structures and proposed mechanisms of the Ton system, as well as similar protein motor complexes in Gram-negative bacteria.

ExbB and ExbD harness the proton gradient to energize TonB, which directly contacts and transmits this energy to ligand-loaded transporters. In E. coli, the periplasmic domain of ExbD appears to transition from proton motive force-independent to proton motive force-dependent interactions with TonB, catalyzing the conformational changes of TonB. While all regions except the extreme amino terminus of ExbD are indispensable for function, distinct roles for the amino and carboxy terminal regions of the ExbD periplasmic domain have been determined (Ollis et al., 2012). Like residue D25 in the ExbD transmembrane domain, periplasmic residues 42-61 facilitate the conformational response of ExbD to proton motive force. This region appears important for transmitting signals between the ExbD transmembrane domain and carboxy terminus. The carboxy terminus, encompassing periplasmic residues 62-141, are required for initial assembly with the periplasmic domain of TonB, a stage of interaction required for ExbD to transmit its conformational response to proton motive force to TonB. Residues 92-121 are important for all three interactions; ExbD homodimers, TonB-ExbD heterodimers, and ExbD-ExbB heterodimers. The distinct requirement of this ExbD region for interaction with ExbB raised the possibility of direct interaction with the few residues of ExbB that occupy the periplasm.

The TonB-ExbB-ExbD motor harnesses the pmf across the bacterial inner membrane to couple energy to transporters in the outer membrane, facilitating uptake of nutrients such as iron and cobalamine. TonB physically interacts with the nutrient-loaded transporter to exert a force that opens an import pathway across the outer membrane. Celia et al. 2016 presented the first crystal structure of ExbB-ExbD and showed that five copies of ExbB are arranged as a pentamer around a single copy of ExbD. They subsequently used single-particle cryo-electron microscopy to show that the ExbB pentamer encloses a dimer of ExbD in its transmembrane pore, and not a monomer, with implications for motor function (Celia et al. 2019).

The generalized transport process energized by TonB-type systems is:

substrate (out) substrate (periplasm).